Relations of Homo sapiens SPTLC2 in Recon X, through Pathway Commons
These relations were computed from reaction records, so a cited paper may support only one of the underlying steps.

SPTLC2 catalyses a step that follows the step catalysed by ABCD1 [PMID 17039367, 18854420]; ACSL1 [PMID 1531127, 9363775, 10548543]; ACSL3 [PMID 1531127]; ACSL5 [PMID 1531127]; FASN [PMID 2669958, 11756679, 15507492]; HACD1 [PMID 8602861, 8661012, 10395894, 10721716, 15489334]; HACD2 [PMID 8602861, 8661012, 10395894, 10721716, 15489334]; PLD2 [PMID 11182251]; PSPH [PMID 9188776, 9363775, 9573387, 10722674, 12213811, 17023427 and 10 more]; PTDSS1; PTDSS2 [PMID 9363775, 19014349]; SHMT1 [PMID 8505317, 8611185, 9038835, 9363775]; SLC1A4 [PMID 9363775, 14530974]; SLC1A5 [PMID 14530974]; SLC27A4 [PMID 9, 2009, 10518211, 12856180, 20086080]; SLC38A1 [PMID 10747860, 10891391, 10930503, 11325958, 11342143, 11414754]; SLC38A2 [PMID 10747860, 10891391, 10930503, 11325958, 11342143, 11414754]; SLC38A4 [PMID 10747860, 10891391, 10930503, 11325958, 11342143, 11414754]; SLC38A5 [PMID 9363775, 12845534]; SLC3A1 [PMID 14770310]; SLC3A2 [PMID 10734121, 10863037, 14770310]; SLC6A14 [PMID 10747860, 10891391, 10930503, 11325958, 11342143, 11414754 and 1 more]; SLC7A10 [PMID 10734121, 10863037, 14770310]; SLC7A5 [PMID 14770309, 14770310]; SLC7A6 [PMID 14770309, 14770310].
SPTLC2 catalyses a step that follows the step catalysed by SLC7A7 [PMID 14770310].
SPTLC2 catalyses a step that precedes the step catalysed by AACS [PMID 7061490, 9363775, 10722674, 10843999, 12623130, 17023427 and 12 more]; ACAT2 [PMID 9363775, 15733928]; ACLY [PMID 1371749, 2295639, 9363775, 10722674, 17023427, 17331073 and 16 more]; ACOT12 [PMID 238571, 2901103, 10843999, 14086739]; ACOT6 [PMID 9153233, 10092594, 10578051, 10817395, 10944470, 11013297 and 4 more]; ACP2 [PMID 3741411, 6884990, 10884298, 12239217, 12543708, 15026425]; ACP3 [PMID 3741411, 6884990, 10884298, 12239217, 12543708, 15026425]; ACP5 [PMID 3741411, 6884990, 10884298, 12239217, 12543708, 15026425]; ACP6 [PMID 3741411, 6884990, 10884298, 12239217, 12543708, 15026425]; ACSBG2 [PMID 9363775, 10722674, 10954726, 12975357, 16371355, 16868315 and 12 more]; ACSL1 [PMID 1531127, 9363775, 10548543, 10722674, 15292367, 17023427 and 12 more]; ACSL3 [PMID 1531127, 9363775, 10548543, 10722674, 11889465, 12525535 and 16 more]; ACSL4 [PMID 9363775, 10722674, 11889465, 12525535, 15292367, 17023427 and 12 more]; ACSL5 [PMID 1531127, 9363775, 10548543, 10722674, 17023427, 17331073 and 11 more]; ACSS2 [PMID 9363775, 10722674, 10843999, 12623130, 17023427, 17331073 and 9 more]; ALDH1A3 [PMID 6884990, 12810727]; ALDH3A1 [PMID 6884990, 9363775, 12810727]; ALDH3B1 [PMID 6884990, 9363775, 12810727]; ALDH3B2 [PMID 6884990, 9363775, 12810727]; ALPG [PMID 3741411, 6884990, 10884298, 12239217, 12543708, 15026425]; ALPI [PMID 3741411, 6884990, 10884298, 12239217, 12543708, 15026425]; ALPL [PMID 3741411, 6884990, 10884298, 12239217, 12543708, 15026425]; ALPP [PMID 3741411, 6884990, 10884298, 12239217, 12543708, 15026425]; BAAT [PMID 9153233, 10092594, 10578051, 10817395, 10884298, 10944470 and 6 more]; CHAT [PMID 10861222].
SPTLC2 catalyses a step that precedes the step catalysed by CPT1A [PMID 44, 3955080, 7551818, 7977144, 8214594, 8491807 and 30 more]; CPT1B [PMID 44, 3955080, 7551818, 7977144, 8214594, 8491807 and 30 more]; CPT1C [PMID 44, 3955080, 7551818, 7977144, 8214594, 8491807 and 29 more]; CPT2 [PMID 44, 1528846, 3955080, 7551818, 7977144, 8214594 and 30 more]; ENPP1 [PMID 3741411, 6884990, 10884298, 12239217, 12543708, 15026425]; FASN [PMID 11756679, 15507492]; GLYCTK [PMID 4561013, 12815048]; GPD2 [PMID 1924964, 2009071, 2884217, 7341659, 10843999]; IDH1 [PMID 1735445, 1988962, 2355017, 6361812, 7892212]; IDH2 [PMID 1735445, 1988962, 2355017, 6361812, 7892212]; KDSR [PMID 9363775, 10722674, 15328338, 17023427, 17331073, 19416851 and 9 more]; LEFTY1 [PMID 438652, 6173037, 10749848, 10884298, 15026425]; NUDT12 [PMID 3741411, 6884990, 10884298, 12239217, 12543708, 15026425]; PYCR1 [PMID 438652, 6173037, 10749848, 10884298, 15026425]; PYCR2 [PMID 438652, 6173037, 10749848, 10884298, 15026425]; PYCR3 [PMID 438652, 6173037, 10749848, 10884298, 15026425]; SLC25A16 [PMID 9363775, 10722674, 11158296, 14598172, 17023427, 17242360 and 11 more]; SLC27A2 [PMID 9363775, 10198260, 10479480, 10722674, 10749848, 11591435 and 18 more]; SLC27A3 [PMID 16357361, 16868315, 17495600, 17901542]; SLC27A4 [PMID 9, 2009, 9363775, 10518211, 12856180, 15653672 and 5 more]; SLC27A5 [PMID 9363775, 10479480, 10722674, 10749848, 11980911, 16357361 and 14 more]; SLC27A6 [PMID 16357361, 16868315, 17495600, 17901542].
SPTLC2 controls consumption of L-serine; palmitoyl-CoA(4-) [PMID 9363775].
SPTLC2 controls production of 3-dehydrosphinganinium(1+) [PMID 9363775]; coenzyme A(4-) [PMID 9363775, 10722674, 17023427, 17331073, 19416851, 20182505 and 7 more].
SPTLC2 is in a complex with SPTLC1 [PMID 14681455, 17023427, 17331073, 19416851, 33558761].